Curated lipid reactions of one Saccharomyces cerevisiae S288c enzyme (SwissLipids):

1. 1-heptadecanoyl-sn-glycero-3-phosphate + octadecanoyl-CoA => 1-heptadecanoyl-2-octadecanoyl-sn-glycero-3-phosphate + CoA (RHEA:44393)
2. 1-heptadecanoyl-sn-glycero-3-phosphate + tetradecanoyl-CoA => 1-heptadecanoyl-2-tetradecanoyl-sn-glycero-3-phosphate + CoA (RHEA:44389)
3. 1-heptadecanoyl-sn-glycero-3-phosphate + hexadecanoyl-CoA => CoA + 1-heptadecanoyl-2-hexadecanoyl-sn-glycero-3-phosphate (RHEA:44397)

Together, these records describe CST26 (2-acyl-1-lysophosphatidylinositol acyltransferase, P38226), Saccharomyces cerevisiae S288c.